Alprostadil
organism not stated, Comparative Toxicogenomics Database, MeSH D000527

Alprostadil results in decreased expression of protein:
- TNF (PMID 21168603)

Effects on cell and tissue processes:
- Alprostadil results in decreased cell population proliferation, in Dermis, Fibroblasts (PMID 16687473)
- Chenodeoxycholic Acid inhibits the reaction [Alprostadil results in decreased cell population proliferation], in Dermis, Fibroblasts (PMID 16687473)
- Alprostadil results in increased vasodilation, in Blood Vessels (PMID 11334556)
